Rdh5 (MGI:MGI:1201412)
Organism: Mus musculus
Type: Gene Ontology causal activity model

Other statements:
- Rdh5 (located in endoplasmic reticulum lumen) [direct assay: PMID 16223484]